Liver mTOR as a link between decreased oxygen and nutrient availability and restricted fetal growth
Novel roles of mechanistic target of rapamycin signaling in regulating fetal growth. Madhulika B Gupta, et al. Biol Reprod. 2019 Apr;100(4):872-884. PMC6698747, Figure 1

Liver mTOR as a link between decreased oxygen and nutrient availability and restricted fetal growth. Inhibition of fetal liver mTOR signaling and activation of AAR are mechanistically linked to increased IGFBP-1 secretion and IGFBP-1 phosphorylation in primary fetal hepatocytes, and we propose that these changes precede the development of IUGR. Both insulin-like growth factor I (IGF-I) and IGF-II are key regulators of fetal growth. However, because phosphorylation of IGFBP-1 increases the affinity for binding IGF-I but not IGF-II only IGF-I is depicted in the figure (see the text). AAR, amino acid response pathway; CK2, casein kinase 2; IGFBP-1, insulin-like growth factor binding protein 1; IGF-I, insulin-like growth factor I; IUGR, intrauterine growth restriction; mTOR, mechanistic target of rapamycin; PKC, protein kinase C.

Automatic matches of the figure's words to Homo sapiens gene names (unchecked): MTOR, CSNK2A1, CSNK2A2, CSNK2B, PRKCA, PRKCE, PRKCG, PRKCH, PRKCQ, PRKCB, PRKCD, PRKCI, PRKCZ, PRKD3, IGFBP1, IGF1
